streptopain
KEGG ortholog K01364
Symbol: speB
EC: 3.4.22.10

## Pathways
- Cationic antimicrobial peptide (CAMP) resistance (map01503)
- Quorum sensing (map02024)

## Functional classification
- KEGG Orthology (KO) > Brite Hierarchies > Protein families: metabolism > Peptidases and inhibitors
- Enzymes > 3. Hydrolases > 3.4  Acting on peptide bonds (peptidases) > 3.4.22  Cysteine endopeptidases > 3.4.22.10  streptopain
- Peptidases and inhibitors > Cysteine peptidases > Family C10: streptopain family

## References
- Kapur V et al. Cleavage of interleukin 1 beta (IL-1 beta) precursor to produce active IL-1 beta by a conserved extracellular cysteine protease from Streptococcus pyogenes. Proc Natl Acad Sci U S A 90:7676-80 (1993) PMID:7689226
- Tsai PJ et al. Group A Streptococcus induces apoptosis in human epithelial cells. Infect Immun 67:4334-9 (1999) doi:10.1128/IAI.67.9.4334-4339.1999
